Pathway figure: Cell cycle pathway containing Treponema denticola differentially regulated genes in calvarial bone compared with sham-infected controls at P ≤ 0.05, adapted from Pathway Express and using the Kyoto Encyclopedia of Genes and Genomes nomenclature
Paper: Molecular characterization of Treponema denticola infection-induced bone and soft tissue transcriptional profiles. V. Bakthavatchalu, et al. Mol Oral Microbiol. ;25(4):260-274. PMC3011892, F4
Text mining of the figure suggests these Homo sapiens genes: BUB3, PCNA, CDK2, CDK7, MYT1

Caption: Cell cycle pathway containing Treponema denticola differentially regulated genes in calvarial bone compared with sham-infected controls at P ≤ 0.05, adapted from Pathway Express and using the Kyoto Encyclopedia of Genes and Genomes nomenclature. Red indicates induction, blue indicates repression, and green indicates no change in gene expression. An arrow indicates a molecular interaction resulting in mitogen-activated protein kinase (MAPK) signaling pathway, transforming growth factor-β (TGF-β) cytokine, apoptosis, ubiquitin-mediated proteolysis and a line without an arrowhead indicates a molecular interaction resulting in inhibition.
